# Nemaline myopathy
KEGG disease H00698
Category: Nervous system disease; Musculoskeletal disease

Nemaline myopathy (NM) is the most common congenital myopathy inherited in an autosomal dominant or autosomal recessive manner. It is characterized by the presence of rods or nemaline bodies, which are red-purple inclusions in myofibers detected by modified Gomori trichrome technique. The hallmark symptoms are generalized muscle weakness with facial involvement or predominant involvement of proximal limb and respiratory muscles. Currently, NM is classified into six different forms: severe congenital (neonatal) form; Amish NM, intermediate congenital form; typical congenital form; childhood-onset form; and adult-onset (late-onset) form. Mutations in several genes, encoding components of the sarcomeric thin filaments, have been identified. Mutations in ACTA1 and NEB nebulin are the most common.

Genes:
(NEM1) TPM3 (tropomyosin 3)
(NEM2) NEB (nebulin)
(NEM3) ACTA1 (actin alpha 1, skeletal muscle)
(NEM4) TPM2 (tropomyosin 2)
(NEM5A/5B/5C) TNNT1 (troponin T1, slow skeletal type)
(NEM6) KBTBD13 (kelch repeat and BTB domain containing 13)
(NEM7) CFL2 (cofilin 2)
(NEM8) KLHL40 (kelch like family member 40)
(NEM9) KLHL41 (kelch like family member 41)
(NEM10) LMOD3 (leiomodin 3)
(NEM11) MYPN (myopalladin)

Pathways:
Cytoskeleton in muscle cells (hsa04820)
Cardiac muscle contraction (hsa04260)
Axon guidance (hsa04360)
Regulation of actin cytoskeleton (hsa04810)

Networks:
Cytoskeleton in muscle cells (nt06539)

Parent group:
Congenital myopathy

Subgroups:
Cap myopathy

Classification:
Human diseases in ICD-11 classification > 08 Diseases of the nervous system > Diseases of neuromuscular junction or muscle > Primary disorders of muscles > 8C72  Congenital myopathies
Pathway-based classification of diseases > Cellular processes > nt06539  Cytoskeleton in muscle cells

Cross-references:
ICD-11: 8C72.00
MeSH: D017696
OMIM: 255310 256030 161800 609285 605355 620386 620389 609273 610687 615348 615731 616165 617336

References:
D'Amico A and Bertini E. Congenital myopathies. Curr Neurol Neurosci Rep 8:73-9 (2008) doi:10.1007/s11910-008-0012-3
North K and Ryan MM. Nemaline Myopathy GeneReviews (1993)
Laing NG et al. A mutation in the alpha tropomyosin gene TPM3 associated with autosomal dominant nemaline myopathy. Nat Genet 9:75-9 (1995) PMID:7704029 [NEM1]
Pelin K et al. Mutations in the nebulin gene associated with autosomal recessive nemaline myopathy. Proc Natl Acad Sci U S A 96:2305-10 (1999) PMID:10051637 [NEM2]
Nowak KJ et al. Mutations in the skeletal muscle alpha-actin gene in patients with actin myopathy and nemaline myopathy. Nat Genet 23:208-12 (1999) PMID:10508519 [NEM3]
Donner K et al. Mutations in the beta-tropomyosin (TPM2) gene--a rare cause of nemaline myopathy. Neuromuscul Disord 12:151-8 (2002) PMID:11738357 [NEM4]
Johnston JJ et al. A novel nemaline myopathy in the Amish caused by a mutation in troponin T1. Am J Hum Genet 67:814-21 (2000) PMID:10952871 [NEM5A]
Pellerin D et al. Novel Recessive TNNT1 Congenital Core-Rod Myopathy in French Canadians. Ann Neurol 87:568-583 (2020) PMID:31970803 [NEM5B]
Konersman CG et al. Novel autosomal dominant TNNT1 mutation causing nemaline myopathy. Mol Genet Genomic Med 5:678-691 (2017) PMID:29178646 [NEM5C]
Sambuughin N et al. Dominant mutations in KBTBD13, a member of the BTB/Kelch family, cause nemaline myopathy with cores. Am J Hum Genet 87:842-7 (2010) PMID:21109227 [NEM6]
Agrawal PB et al. Nemaline myopathy with minicores caused by mutation of the CFL2 gene encoding the skeletal muscle actin-binding protein, cofilin-2. Am J Hum Genet 80:162-7 (2007) PMID:17160903 [NEM7]
Ravenscroft G et al. Mutations in KLHL40 are a frequent cause of severe autosomal-recessive nemaline myopathy. Am J Hum Genet 93:6-18 (2013) PMID:23746549 [NEM8]
Gupta VA et al. Identification of KLHL41 Mutations Implicates BTB-Kelch-Mediated Ubiquitination as an Alternate Pathway to Myofibrillar Disruption in Nemaline Myopathy. Am J Hum Genet 93:1108-17 (2013) PMID:24268659 [NEM9]
Yuen M et al. Leiomodin-3 dysfunction results in thin filament disorganization and nemaline myopathy. J Clin Invest 124:4693-708 (2014) PMID:25250574 [NEM10]
Miyatake S et al. Biallelic Mutations in MYPN, Encoding Myopalladin, Are Associated with Childhood-Onset, Slowly Progressive Nemaline Myopathy. Am J Hum Genet 100:169-178 (2017) PMID:28017374 [NEM11]
